Type: protein
Organism: Homo sapiens

Targets:
[this protein] up-regulates Adipogenesis (phenotype) by transcriptional regulation (indirect). PMID 20956975
[this protein] increases the expression of PPARG by transcriptional regulation (indirect). PMID 15664998
[this protein] represses the expression of RBP3 by transcriptional regulation (indirect). PMID 15277472
[this protein] represses the expression of RHO by transcriptional regulation (indirect). PMID 15277472

Regulator: KLF15
Identifier: Q9UIH9
Protein name: Krueppel-like factor 15